L-arginine biosynthesis in Escherichia coli O6:K15:H31 (strain 536 / UPEC)

Class: Amino-acid biosynthesis

Regulator: Arginine repressor, gene argR (ECP_3321), UniProt Q0TCM8
  Location: Cytoplasm
  Function: Regulates arginine biosynthesis genes.

Sub-pathway: L-ornithine from N(2)-acetyl-L-ornithine (linear)
Step 1 of 1: Acetylornithine deacetylase, gene argE (ECP_4170), UniProt Q0TAA3, EC 3.5.1.16
  N(2)-acetyl-L-ornithine + H2O = L-ornithine + acetate [RHEA:15941]
  Cofactors: Zn(2+), Co(2+), glutathione
  Location: Cytoplasm
  Function: Catalyzes the hydrolysis of the amide bond of N(2)-acetylated L-amino acids. Cleaves the acetyl group from N-acetyl-L-ornithine to form L-ornithine, an intermediate in L-arginine biosynthesis pathway, and a branchpoint in the synthesis of polyamines.
  Evidence for the pathway: by sequence model

Sub-pathway: L-arginine from L-ornithine and carbamoyl phosphate
Step 1 of 3: Ornithine carbamoyltransferase, gene argI (ECP_4498), UniProt Q0T9E0, EC 2.1.3.3
  carbamoyl phosphate + L-ornithine = L-citrulline + phosphate + H(+) [RHEA:19513]
  Location: Cytoplasm
  Function: Reversibly catalyzes the transfer of the carbamoyl group from carbamoyl phosphate (CP) to the N(epsilon) atom of ornithine (ORN) to produce L-citrulline.
  Evidence for the pathway: by sequence model
Step 2 of 3: Argininosuccinate synthase, gene argG (ECP_3259), UniProt Q0TCT8, EC 6.3.4.5
  L-citrulline + L-aspartate + ATP = 2-(N(omega)-L-arginino)succinate + AMP + diphosphate + H(+) [RHEA:10932]
  Location: Cytoplasm
  Evidence for the pathway: by sequence model
Step 3 of 3: Argininosuccinate lyase, gene argH (ECP_4173), UniProt Q0TAA0, EC 4.3.2.1
  2-(N(omega)-L-arginino)succinate = fumarate + L-arginine [RHEA:24020]
  Location: Cytoplasm
  Evidence for the pathway: by sequence model

Sub-pathway: N(2)-acetyl-L-ornithine from L-glutamate
Step 2 of 4: Acetylglutamate kinase, gene argB (ECP_4172), UniProt Q0TAA1, EC 2.7.2.8
  N-acetyl-L-glutamate + ATP = N-acetyl-L-glutamyl 5-phosphate + ADP [RHEA:14629]
  Location: Cytoplasm
  Function: Catalyzes the ATP-dependent phosphorylation of N-acetyl-L-glutamate.
  Evidence for the pathway: by sequence model
